1-acylglycero-3-phosphocholine
==============================

SwissLipids class SLM:000001146.
Abbreviation: LPC
Synonyms: Lysophosphatidylcholine
Parent class: Monoacylglycero-3-phosphocholine
Formula: C9H19NO7PR
SMILES: C[N+](C)(C)CCOP([O-])(=O)OCC(O)COC([*])=O
ChEBI: CHEBI:78191
Subclasses: 1-acyl-sn-glycero-3-phosphocholine
Lipid structures in the class: 64